Curated chemical-gene interactions, Comparative Toxicogenomics Database
Organism: organism not stated

The compound binds to protein:
- AR (PMID 25349334)
- ESR1 (PMID 15347996)

The compound results in increased activity of protein:
- ESR1, ESR2 (PMID 11403899)

The compound affects the expression of mRNA:
- ESR1 (PMID 22949852)

The compound results in decreased activity of protein:
- ESR2 (PMID 24994688)

Compound: butylbenzyl phthalate (MeSH C027561)
